Kinetic measurements of one enzymatic reaction
Macaca fuscata fuscata: trans-1,2-dihydrobenzene-1,2-diol dehydrogenase (EC 1.3.1.20), DHDH (Q7JK39). Source: Cloning and sequencing of the cDNA species for mammalian dimeric dihydrodiol dehydrogenases (PMID 10477285).
  forward direction; tissue kidney; rate law Ordered Bi Bi; recombinant; pH 7.5, 25 °C; Km(3-Deoxyglucosone) 0.0012 M, concentration(NADPH) 7.5e-05 M, Vmax 0.0002833 mol s^-1 g^-1

Reaction: H+ + NADPH + 3-Deoxyglucosone <-> NADP+ + 3-Deoxy-D-glucosone (SABIO-RK)
MetaNetX Reaction: MNXR132114
Rhea Reaction: 58670